A compound

Properties:
  Formula: C6H8O6
  Exact mass: 176.0321
  Mol weight: 176.12

Reactions:
  2-Dehydro-3-deoxy-D-gluconate + NAD+ <=> this compound + NADH + H+ (R01542, EC 1.1.1.125, 1.1.1.127)
  5-Dehydro-4-deoxy-D-glucuronate <=> this compound (R04383, EC 5.3.1.17)
  2-Dehydro-3-deoxy-L-galactonate + NAD+ <=> this compound + NADH + H+ (R11035, EC 1.1.1.389)

Pathways:
  Pentose and glucuronate interconversions (map00040)
  Metabolic pathways (map01100)
  Microbial metabolism in diverse environments (map01120)

Classification:
  Lipids > FA  Fatty acyls > FA01 Fatty Acids and Conjugates > FA0105 Hydroxy fatty acids

The compound described above: (4S)-4,6-Dihydroxy-2,5-dioxohexanoate
KEGG compound C04349
Also called: 3-Deoxy-D-glycero-2,5-hexodiulosonate; 2,5-Diketo-3-deoxy-D-gluconate; 3-Deoxy-D-glycero-hexo-2,5-diulosonic acid

Cross-references:
  PubChem: 6998
  ChEBI: 15623
  LIPIDMAPS: LMFA01050490
  J-GLOBAL: J2.369.069A
